Caption: Mechanism of TMAO inducing diabetes. TMAO leads to T2D by increasing insulin resistance (HOMA-IR), inducing adipose tissue inflammation, and aggravating the blockade of the insulin signaling cascade. In addition, TMAO is also associated with genes in the insulin signaling pathway
Paper: The role of trimethylamine N-oxide in disease pathogenesis and the therapeutic potential of traditional Chinese medicine. Zizhen Qin, et al. Front Pharmacol. 2025;16(NA). PMC12328367, F4
Pathway figure: TMAO inducing diabetes
